A drug

Properties
* Formula: C15H13NO3S2
* Exact mass: 319.0337
* Mol weight: 319.40

Efficacy
* Hypoglycemic, Aldose reductase inhibitor

Targets
* AKR1B1

Pathways of the targets
* Fructose and mannose metabolism (hsa00051)
* Galactose metabolism (hsa00052)

Class
* Antidiabetic agent
* DG01882  Aldose reductase inhibitor

The drug described above: Epalrestat (JP18/INN)
KEGG drug D01688
Also called: Kinedak (TN)

Classification
* Therapeutic category of drugs in Japan > 3  Agents affecting metabolism > 39  Other agents affecting metabolism > 399  Miscellaneous > 3999  Others
* Drug groups > Antidiabetic agent > DG01882  Aldose reductase inhibitor
* Target-based classification of drugs > Enzymes > Oxidoreductases (EC1) > Dehydrogenases > AKR1B1
* Drugs listed in the Japanese Pharmacopoeia > Chemicals

Comment
* Use for treatment of accumulation of Sorbitol harm cells.
* Therapeutic category: 3999
* Product: D01688<JP>

Cross-references
* CAS: 82159-09-9
* PubChem: 7848751
* LigandBox: D01688
* NIKKAJI: J211.576J
